ATP-binding cassette, subfamily C, bacteriocin exporter
KEGG ortholog K20344
Symbol: blpA, lagD

## Pathways
- ABC transporters (map02010)
- Quorum sensing (map02024)

## Functional classification
- KEGG Orthology (KO) > Brite Hierarchies > Protein families: metabolism > Peptidases and inhibitors
- KEGG Orthology (KO) > Brite Hierarchies > Protein families: signaling and cellular processes > Transporters
- Peptidases and inhibitors > Cysteine peptidases > Family C39
- Transporters > ABC transporters, eukaryotic type > ABCC (CFTR/MRP) subfamily > ABCC-BAC subgroup

## Genes in model organisms
- Bacillus subtilis subsp. subtilis 168: sunT

## Cross-references
- COG: COG2274
- TC: 3.A.1.112

## References
- Son MR et al. Conserved mutations in the pneumococcal bacteriocin transporter gene, blpA, result in a complex population consisting of producers and cheaters. MBio 2:e00179-11 (2011) doi:10.1128/mBio.00179-11
- Paik SH et al. Identification and characterization of the structural and transporter genes for, and the chemical and biological properties of, sublancin 168, a novel lantibiotic produced by Bacillus subtilis 168. J Biol Chem 273:23134-42 (1998) PMID:9722542
